Curated chemical-gene interactions, Comparative Toxicogenomics Database
Organism: Mus musculus

The compound results in increased activity of protein:
- Chrna7 (PMID 25837923)

Interactions in context:
- the compound binds to and results in increased activity of CHRNA7 protein (PMID 18848931)
- the compound inhibits the reaction [Dextran Sulfate results in increased expression of IFNG protein] (PMID 25837923)
- the compound inhibits the reaction [Dextran Sulfate results in increased expression of IL6 protein] (PMID 25837923)
- the compound inhibits the reaction [Lipopolysaccharides results in increased expression of IL6 mRNA] (PMID 35323499)
- the compound inhibits the reaction [Dextran Sulfate results in increased expression of MPO protein] (PMID 25837923)
- the compound inhibits the reaction [Lipopolysaccharides results in increased expression of TNF mRNA] (PMID 35323499)

Effects on cell and tissue processes:
- CHRNA7 protein affects the reaction [the compound results in decreased behavioral response to formalin induced pain], in Foot (PMID 28606623)
- GW 6471 affects the reaction [the compound results in decreased behavioral response to formalin induced pain], in Foot (PMID 28606623)
- GW 6471 inhibits the reaction [the compound results in decreased behavioral response to formalin induced pain], in Foot (PMID 28606623)
- methyllycaconitine analog inhibits the reaction [the compound results in decreased behavioral response to formalin induced pain], in Foot (PMID 28606623)
- palmidrol promotes the reaction [the compound results in decreased behavioral response to formalin induced pain], in Foot (PMID 28606623)
- the compound results in decreased behavioral response to formalin induced pain, in Foot (PMID 28606623)
- the compound inhibits the reaction [Dextran Sulfate results in increased positive regulation of macrophage chemotaxis], in Colon, Intestinal Mucosa (PMID 25837923)

Compound: PNU-282987 (MeSH C498513)
